Organism: Homo sapiens

Steps:

Step 1. Deletions in the AXIN1 gene prevent expression of AXIN1 protein
Inputs: defective AXIN1 gene
Takes place in: nucleoplasm
The SNU475 and Alexander hepatocellular carcinoma cells lines carries genomic deletions in the AXIN1 gene, and AXIN1 transcript is not detectable by RT-PCR in the SNU475 line. Both SNU475 and Alexander cells show enhanced nuclear localization of beta-catenin compared to WT cells and increased transcriptional activity as assessed by a TCF-dependent reporter gene, indicating aberrant activation of WNT signaling in the absence of functional AXIN1 protein (Satoh et al, 2000).
Where:
  defective AXIN1 gene: with Deletion of residues 364543 to 402673
PMID: 10700176

Participating genes (1): AXIN1

Pathway: Deletions in the AXIN1 gene destabilize the destruction complex
Reactome R-HSA-5467345

Parent pathway: Signaling by AXIN mutants

Deletions in the AXIN1 gene have been identified in 2 hepatocellular carcinoma cell lines. These deletions, which remove the N-terminal exons of the gene, compromise AXIN1 expression and result in elevated expression of a TCF-dependent reporter (Satoh et al, 2000, reviewed in Salahshor and Woodgett, 2005).
PMID: 15735151, 10700176